Reaction: (9Z)-hexadec-9-enoyl-[acyl-carrier protein]:KDO2-lipid IVA O-palmitoleoyltransferase
KEGG reaction R10906

[Equation]
Hexadecenoyl-[acyl-carrier protein] + KDO2-lipid IVA <=> (9Z)-Hexadec-9-enoyl-KDO2-lipid IV(A) + Acyl-carrier protein

[Compounds]
  Acyl-carrier protein (C00229, HSR)
  KDO2-lipid IVA (C06025, C84H154N2O37P2)
  Hexadecenoyl-[acyl-carrier protein] (C16520, C16H29OSR)
  (9Z)-Hexadec-9-enoyl-KDO2-lipid IV(A) (C20933, C100H182N2O38P2)

[Substrate-product pairs]
  KDO2-lipid IVA / (9Z)-Hexadec-9-enoyl-KDO2-lipid IV(A) (RC00037)
  Acyl-carrier protein / Hexadecenoyl-[acyl-carrier protein] (RC00039)

[Pathways]
  Lipopolysaccharide biosynthesis (map00540)

[Enzymes]
  Kdo2-lipid IVA palmitoleoyltransferase (EC 2.3.1.242)

[Orthologs]
  KDO2-lipid IV(A) palmitoleoyltransferase (lpxP, K12974): E. coli lpxP

[Cross-references]
  RHEA: 44015
